# Divergent protein kinase domain family
Organism: Homo sapiens
Source: HGNC, mainclass

Members (6):
DIPK1A, DIPK1B, DIPK1C, DIPK2A, DIPK2B, PKDCC